alkylglycerophosphoethanolamine phosphodiesterase
EC 3.1.4.39
Class: Hydrolases > Acting on ester bonds > Phosphoric-diester hydrolases
Systematic name: 1-alkyl-sn-glycero-3-phosphoethanolamine ethanolaminehydrolase
Also called: lysophospholipase D

## Reaction
- 1-alkyl-sn-glycero-3-phosphoethanolamine + H2O = 1-alkyl-sn-glycerol 3-phosphate + ethanolamine

## Reactions in KEGG
- 1-(1-Alkenyl)-sn-glycero-3-phosphoethanolamine + H2O <=> 1-(1-Alkenyl)-sn-glycero-3-phosphate + Ethanolamine (R07388)
- 1-Alkyl-sn-glycero-3-phosphoethanolamine + H2O <=> 1-Alkyl-sn-glycero-3-phosphate + Ethanolamine (R04362)

## Substrates
- 1-alkyl-sn-glycero-3-phosphoethanolamine; H2O

## Products
- 1-alkyl-sn-glycerol 3-phosphate; ethanolamine

## Pathways
- Ether lipid metabolism (map00565)
- Metabolic pathways (map01100)

## Comment
- Also acts on acyl and choline analogues.

## Orthologs
- lysophospholipase D (GDPD1_3, GDE4_7, K22387): human GDPD1, GDPD3
- ectonucleotide pyrophosphatase/phosphodiesterase family member 2 (ENPP2, K01122): human ENPP2

## History
- EC 3.1.4.39 created 1976

## References
- Wykle RL and Schremmer JM. A lysophospholipase D pathway in the metabolism of ether-linked lipids in brain microsomes. J Biol Chem 249:1742-6 (1974) PMID:4855486
